MNXR96629: Ethanolamine phosphotransferase

Reaction: CMP (MNXM1103302) + Phosphatidylethanolamine (MNXM162287) = CDP-ethanolamine (MNXM1103456) + Diglyceride (MNXM162267)
Not balanced or not checked.

The same reaction in each source database:
- BiGG CEPTE_cho (Ethanolamine phosphotransferase): CMP C9H12N3O8P + H+ + Phosphatidylethanolamine = CDPethanolamine C11H19N4O11P2 + Diglyceride
